MNXR174949: oligopeptide-transporting ATPase

Reaction: H(+) [side 1] + ADP [side 1] + balenine [side 1] + phosphate [side 1] = ATP [side 1] + balenine [side 2] + H2O [side 1]
Mass and charge balanced. Transport between compartments.
EC numbers: 3.6.3.23 (Transferred entry: 7.4.2.6)

The same reaction in each source database:
- ModelSEED rxn18636 (oligopeptide-transporting ATPase; 3.6.3.23-RXN.ce.metaexp.CPD-12186_CPD-12186; ATP phosphohydrolase (oligopeptide-importing); oligopeptide permease): H2O [inside] + ATP [inside] + L-balenine [outside] = ADP [inside] + Phosphate [inside] + H+ [inside] + L-balenine [inside]
